Ortholog: xeroderma pigmentosum group C-complementing protein
KEGG ortholog K10838
Symbol: XPC

## Pathways
* Nucleotide excision repair (map03420)

## Diseases
* Disorders of nucleotide excision repair (H00403)
* Xeroderma pigmentosum (H01428)

## Functional classification
* KEGG Orthology (KO) > Brite Hierarchies > Protein families: genetic information processing > DNA repair and recombination proteins
* DNA repair and recombination proteins > Eukaryotic type > SSBR (single strand breaks repair) > NER (nucleotide excision repair) > GGR (global genome repair) factors > XPC-HR23B-CETN2 complex

## Genes in model organisms
* Homo sapiens (human): XPC
* Mus musculus (house mouse): Xpc
* Drosophila melanogaster (fruit fly): Xpc
* Caenorhabditis elegans (nematode): xpc-1
* Saccharomyces cerevisiae (budding yeast): RAD4
* Arabidopsis thaliana (thale cress): RAD4
* Rattus norvegicus (rat): Xpc
* Danio rerio (zebrafish): xpc
* Schizosaccharomyces pombe (fission yeast): rhp42, rhp41
* Oryza sativa japonica (Japanese rice): 4345619

## References
* Krasikova YS et al. Interaction of nucleotide excision repair factors XPC-HR23B, XPA, and RPA with damaged DNA. Biochemistry (Mosc) 73:886-96 (2008) doi:10.1134/S0006297908080063
* Yokoi M et al. The xeroderma pigmentosum group C protein complex XPC-HR23B plays an important role in the recruitment of transcription factor IIH to damaged DNA. J Biol Chem 275:9870-5 (2000) doi:10.1074/jbc.275.13.9870
